Fank1 (MGI:MGI:1914180)
GO-CAM causal activity model. Organism: Mus musculus.

Annotated activities:
- Fank1 acts causally upstream of or within not regulation of apoptotic process [mutant phenotype: PMID 31086747]
- Fank1 has no recorded molecular function [no data found: GO_REF:0000015]